Organism: Homo sapiens

Regulation collected from pathway and interaction resources:
- E2F4 (Transcription factor E2F4) activates [this gene product] [ACSN, SPIKE; PMID 15782160, 18319725]
- PLK1 (Serine/threonine-protein kinase PLK1) acts on [this gene product] [HPRD, PhosphoPoint, SPIKE; PMID 11205743, 16189514]
- CSNK2A1 (Casein kinase II subunit alpha) acts on [this gene product] [HPRD, PhosphoPoint; PMID 8619999]
- Signalling regulators without a cited paper, each inhibits [this gene product]: SNCA [Wang]
- Small molecules without a cited paper, each acts on [this gene product]: 11556711, 25183872, 387447 [CancerDrugsDB]
- Binding partners, no direction known: POMP [HINT, IntAct, SPIKE, Wang; PMID 17948026, 33961781, 38600324]; PSMA1 [HINT, HPRD, IntAct, Lit-BM-17, Macrophage, SPIKE, Wang; PMID 14733938, 15225636, 25599644, 26133119, 27342858, 27428775, 27493187, 27791164, 28292943, 28541292, 29167449, 29568061, 29636472, 30479383, 31283222, 31292253, 31473102, 32134919, 32783951, 33961781, 34045234, 34228444, 34548400, 34702852, 34711951, 35271311, 35477760, 35858375, 38097652, 38600324, 12376572, 26186194, 9311996, 9419215, 16713569]; PSMA2 [HINT, HPRD, IntAct, Lit-BM-17, Macrophage, SPIKE, Wang; PMID 12376572, 14733938, 15225636, 15887188, 17948026, 25599644, 26133119, 27342858, 27428775, 27493187, 27791164, 28292943, 28541292, 29167449, 29636472, 30479383, 31283222, 31292253, 31473102, 32134919, 32783951, 33961781, 34045234, 34228444, 34548400, 34702852, 34711951, 35264557, 35271311, 35477760, 35858375, 38097652, 38600324, 19193609, 9311996, 9419215, 17145710]; PSMA3 [HINT, HPRD, Lit-BM-17, Macrophage, SPIKE, Wang; PMID 14733938, 15225636, 25599644, 26133119, 27342858, 27428775, 27493187, 27791164, 28292943, 28541292, 29167449, 29636472, 30479383, 31283222, 31292253, 31473102, 32134919, 32783951, 34045234, 34228444, 34548400, 34702852, 34711951, 35271311, 35477760, 35858375, 38097652, 38600324, 9311996, 9419215, 16713569]; [this gene product] [HINT, HPRD; PMID 15225636, 28292943]; PSMA5 [HINT, HPRD, IntAct, Macrophage, SPIKE, Wang; PMID 15225636, 25599644, 26133119, 27342858, 27428775, 27493187, 27791164, 28292943, 28541292, 29167449, 29636472, 30479383, 31283222, 31292253, 31473102, 32134919, 32783951, 33961781, 34045234, 34228444, 34548400, 34702852, 34711951, 35271311, 35477760, 35858375, 38097652, 38600324, 9419215]; PSMA6 [HINT, HPRD, IntAct, Macrophage, SPIKE, Wang; PMID 15225636, 17948026, 19581590, 25599644, 26133119, 27342858, 27428775, 27493187, 27791164, 28292943, 28541292, 29167449, 29636472, 30479383, 31283222, 31292253, 31473102, 32134919, 32783951, 34045234, 34228444, 34548400, 34702852, 34711951, 35271311, 35477760, 35858375, 38097652, 38600324, 9419215]; PSMA7 [HINT, HPRD, HuRI, IntAct, Lit-BM-17, Macrophage, SPIKE, Wang; PMID 14733938, 15225636, 17948026, 25599644, 26133119, 27342858, 27428775, 27465334, 27493187, 27791164, 28292943, 28541292, 29167449, 29636472, 30479383, 31283222, 31292253, 31473102, 32134919, 32783951, 33961781, 34045234, 34228444, 34548400, 34702852, 34711951, 35264557, 35477760, 35858375, 38097652, 38600324, 32296183, 9311996, 9419215, 17145710]; PSMB1 [HINT, Macrophage, Wang; PMID 33961781, 35271311, 9419215]; PSMB10 [HINT, Macrophage, Wang; PMID 31283222, 34228444, 9419215]; PSMB2 [HINT, Macrophage, Wang; PMID 25599644, 26133119, 27342858, 27428775, 27493187, 27791164, 28292943, 28541292, 29167449, 29636472, 30479383, 31283222, 31292253, 31473102, 32134919, 32783951, 33961781, 34045234, 34228444, 34548400, 34702852, 34711951, 35264557, 35271311, 35477760, 35858375, 38097652, 38600324, 9419215]; PSMB3 [HINT, Macrophage, Wang; PMID 25599644, 26133119, 27342858, 27428775, 27493187, 27791164, 28292943, 28541292, 29167449, 29636472, 30479383, 31283222, 31292253, 31473102, 32134919, 32783951, 33961781, 34045234, 34228444, 34548400, 34702852, 34711951, 35264557, 35271311, 35477760, 35858375, 38097652, 38600324, 9419215]; PSMB4 [HINT, Macrophage, Wang; PMID 33961781, 35271311, 9419215]; PSMB5 [Macrophage, Wang; PMID 9419215]; PSMB6 [Macrophage, Wang; PMID 9419215]; PSMB7 [HINT, Macrophage, Wang; PMID 20723761, 33961781, 35271311, 38600324, 9419215]; PSMB8 [BioGRID, Macrophage, Wang; PMID 15303969, 9419215]; PSMB9 [HINT, Macrophage, Wang; PMID 30833792, 33961781, 9419215]; PSMC1 [HINT, Macrophage, Wang; PMID 27342858, 27428775, 27791164, 28292943, 28541292, 29636472, 30479383, 32783951, 35271311, 35477760, 35858375, 15653075, 9620878, 9741626]; PSMC2 [HINT, Macrophage, Wang; PMID 27342858, 27428775, 27791164, 28292943, 28541292, 29636472, 30479383, 32783951, 35271311, 35477760, 15653075, 9620878, 9741626]; PSMC3 [Macrophage, Wang; PMID 15653075, 9620878, 9741626]; PSMC4 [HINT, Macrophage, Wang; PMID 30479383, 35271311, 15653075, 9620878, 9741626]; PSMC5 [HINT, Macrophage, Wang; PMID 27791164, 28292943, 29636472, 30479383, 32783951, 35271311, 35477760, 35858375, 15653075, 9620878, 9741626]; PSMC6 [HINT, Macrophage, Wang; PMID 27342858, 35271311, 15653075, 9620878, 9741626]; PSMD1 [Macrophage, Wang; PMID 15653075, 9620878, 9741626]; PSMD11 [HINT, Macrophage, Wang; PMID 28292943, 35271311, 15653075, 9620878, 9741626]; PSMD13 [Macrophage, Wang; PMID 15653075, 9620878, 9741626]; PSMD2 [Macrophage, Wang; PMID 15653075, 9620878, 9741626]; PSMD3 [Macrophage, Wang; PMID 15653075, 9620878, 9741626]; PSMD4 [Macrophage, Wang; PMID 15653075, 9620878, 9741626]
- Binding partners, no direction known: PSMD5 [Macrophage, Wang; PMID 15653075, 9620878, 9741626]; PSMD6 [Macrophage, Wang; PMID 15653075, 9620878, 9741626]; PSMD7 [Macrophage, Wang; PMID 15653075, 9620878, 9741626]; PSMD8 [Macrophage, Wang; PMID 15653075, 9620878, 9741626]; PSME1 [HINT, Macrophage, Wang; PMID 35271311, 35858375, 15653075]; PSME2 [HINT, Macrophage, Wang; PMID 35271311, 35858375, 15653075]; PSME4 [HINT, Wang; PMID 31473102, 32134919, 33961781, 35271311, 35858375]; PSMF1 [HINT, Wang; PMID 33961781, 35271311]; UCHL5 [HINT, Wang; PMID 18922472, 19490896, 35271311]

Intercellular roles and location: intracellular

Target: PSMA4
Identifier: P25789
Protein name: Proteasome subunit alpha type-4